Examples of Pathway Networks Highlighted by pQTLs
The proteogenomic landscape of the human kidney and implications for cardio-kidney-metabolic health. Daigoro Hirohama, et al. Nat Med. 2025 Nov;31(11). PMC12435990, F3

(a) Diagrammatic representation of kidney drug metabolism pathways with pQTL insights: This diagram provides a stylized representation of two critical pathways involved in drug metabolism within the kidney: the glutathione (GSH) pathway and the nucleotide metabolism pathway. It outlines the key steps in the GSH pathway in the left, including synthesis, utilization in the redox cycle, conjugation for detoxification, and the recycling of GSH. Concurrently, it depicts the nucleotide metabolism pathway in the right, focusing on the conversion processes of cytosine and thymine to their respective metabolites and the involvement of ATP in nucleotide synthesis and purine metabolism regulation. KEGG pathway analysis identified significant enrichment for drug metabolism (FDR=1.6×10^−4) and xenobiotic metabolism (FDR=7.4×10^−7), with the latter corresponding to drug metabolism in MsigDB. Red boxes signify enzymes that were found to be significant in kidney pQTL analysis.(b) Overview of the complement pathways: This figure provides a streamlined representation of the complement system, including the classical, lectin, and alternative pathways. Initiation of these pathways occurs through the interaction of complement proteins with various molecular structures. KEGG pathway analysis showed significant enrichment for complement activation (FDR=2.8×10^−5), further supported by MsigDB analysis (FDR=7.3×10^−3). Proteins associated with cis pQTLs are highlighted in red, accompanied by boxplots illustrating protein expression based on allele type, indicated next to SNV IDs. Each dot represents an individual patient. Box plots show the median, 25th and 75th percentiles, and values within 1.5× the interquartile range (n=321). Statistical significance was assessed using a two-sided t-test (for two groups) or one-way ANOVA (for three groups).GSSG, Glutathione disulfide; GPX1, GPX7, Glutathione peroxidases 1 and 7; GSR, Glutathione reductase; GSH, Glutathione; GGT5, Gamma-glutamyltransferase 5; GSTA1, GSTM1, GSTM3, GSTM4, GSTM5, GSTT2, GSTT2B, GSTO1, GSTP1, Glutathione S-transferases A1, M1, M3, M4, M5, T2, T2B, O1, P1; CDA, Cytidine deaminase; TYMP, Thymidine phosphorylase; ATP, Adenosine triphosphate; TPMT, Thiopurine S-methyltransferase; NME4, NME7, Non-metastatic cells 4 and 7, related to nucleoside diphosphate kinase activity; MeTG, Methylthioguanine; NDP, Nucleoside diphosphate; C1-INH, C1 inhibitor; CFD, complement factor D; CFH, complement factor H; MASP, mannan-binding lectin-associated serine protease; MBL, mannose-binding lectin

Possible Homo sapiens genes, matched automatically to the figure's text: GPX1, GPX7, CDA, TYMP, GSR, GSTA1, GSTM1, GSTM3, GSTM4, GSTM5, GGT5, GSTT2, GSTT2B, GSTO1, GSTP1, TPMT, NME4, NME7, SERPING1, C2, NDP, MBL2, FCN3, FCN2, FCN1, C1QBP, C1S, CFB, CFD, CFH, C6, C7, C9
